CYFIP1: innate immunity interactions
Curated in InnateDB. Organism: Homo sapiens.

- ZNF511 interacts with CYFIP1 (physical association). anti tag coimmunoprecipitation, epithelial cell, embryonic kidney cell line, PMID 26186194